Regulated entity: RAD51
Type: protein
Organism: Homo sapiens
Identifier: Q06609
Protein name: DNA repair protein RAD51 homolog 1

Curated causal relations that act on it:
1. BRCA2 (Breast cancer type 2 susceptibility protein) up-regulates the activity of RAD51 by binding.
  Evidence (PMID 17515904; Homo sapiens): We suggest that interactions of the BRCA2 C-terminal region with RAD51 may facilitate efficient nucleation of RAD51 multimers on DNA and thereby stimulate recombination-mediated repair.
2. FBH1 (F-box DNA helicase 1) up-regulates the activity of RAD51 by binding.
  Evidence (PMID 25585578; in vitro): The F-box DNA helicase 1 (FBH1) is a 3'-5' DNA helicase with a putative function as a negative regulator of HR. It is the only known DNA helicase to contain an F-box, suggesting that one of its functions is to act as a ubiquitin ligase as part of an SCF (SKP1, CUL1 and F-box) complex. Here we report that the central player in HR, RAD51, is ubiquitylated by the SCF(FBH1) complex. Expression of an ubiquitylation-resistant form of RAD51 in human cells leads to hyperrecombination, as well as several phenotypes indicative of an altered response to DNA replication stress. However, K58/64R RAD51 was ubiquitylated much less efficiently by FBH1 in vitro than was wild-type (WT) RAD51 (Fig. 1d), confirming that the primary sites of modification by FBH1 on RAD51 are K58 and K64.
3. HDLBP (Vigilin) up-regulates the activity of RAD51 by binding.
  Evidence (PMID 33941620; Homo sapiens, breast cancer cell): We show that vigilin interacts with the DNA damage response (DDR) proteins RAD51 and BRCA1, and vigilin depletion impairs their recruitment to DSB sites.
4. HOP2-MND1 recombination assembly factor complex (complex: MND1, PSMC3IP) up-regulates the activity of RAD51 by binding.
  Evidence (PMID 24943459; Homo sapiens): The HOP2-MND1 heterodimer is required for progression of homologous recombination in eukaryotes. In vitro, HOP2-MND1 stimulates the DNA strand exchange activities of RAD51 and DMC1.
5. PALB2 (Partner and localizer of BRCA2) up-regulates RAD51 by binding.
  Evidence (PMID 19423707; Homo sapiens): We propose that both palb2 chromatin association and its oligomerization serve to secure the brca2 x rad51 repair machinery at the sites of dna damage.
6. RAD51AP1 (RAD51-associated protein 1) up-regulates the activity of RAD51 by binding.
  Evidence (PMID 17996711; Homo sapiens): Homologous recombination (HR) repairs chromosome damage and is indispensable for tumor suppression in humans. RAD51 mediates the DNA strand-pairing step in HR. RAD51 associated protein 1 (RAD51AP1) is a RAD51-interacting protein whose function has remained elusive. Biochemical and cytological results show that RAD51AP1 functions at a step subsequent to the assembly of the RAD51-ssDNA nucleoprotein filament. Purified RAD51AP1 binds both dsDNA and a D loop structure and, only when able to interact with RAD51, greatly stimulates the RAD51-mediated D loop reaction.
7. SHU complex (complex: PDS5B, ZSWIM7, SPIDR, SWSAP1) up-regulates the activity of RAD51 by binding.
  Evidence (PMID 34253720; Homo sapiens): SWS1, SWSAP1, and SPIDR form a complex. Human SWS1, SWSAP1, and SPIDR interact with RAD51, a critical protein for homology-directed repair. Here the authors reveal roles for the mouse SWS1–SWSAP1–SPIDR complex in inter-homolog recombination, including during meiosis, and sister chromatid exchange in BLM helicase deficient cells.
8. SWI5-SFR1 recombination accessory factor complex (complex: SWI5, SFR1) up-regulates the activity of RAD51 by binding.
  Evidence (PMID 21252223; Homo sapiens): In this study, we report the identification and characterization of the human SWI5-MEI5 complex. This complex directly binds to RAD51 and promotes RAD51 focus formation following DNA damage. Together, these data support that SWI5-MEI5 is another mediator involved in homologous recombination repair in humans.
9. XRCC3 (DNA repair protein XRCC3) stabilizes RAD51 by binding.
  Evidence (PMID 23438602; Homo sapiens): XRCC3 activation is essential for the recruitment of RAD51 to the sites of DNA lesions. It is likely that BRCA2 may directly participate in RAD51 recruitment and XRCC3 may stabilize the RAD51 filament which is in part mediated by phosphorylation.
10. UCHL3 (Ubiquitin carboxyl-terminal hydrolase isozyme L3) up-regulates the activity of RAD51 by deubiquitination at Lys57 (EAVAYAPkKELINIK), Lys58 (AVAYAPKkELINIKG), Lys64 (KKELINIkGISEAKA).
  Evidence (PMID 27941124): Here we report that ubiquitination of RAD51 hinders RAD51-BRCA2 interaction, while deubiquitination of RAD51 facilitates RAD51-BRCA2 binding and RAD51 recruitment and thus is critical for proper HR.   UCHL3, in turn, deubiquitinates RAD51 and promotes the binding between RAD51 and BRCA2. Our results suggested that three lysine sites (56, 57, and 63) on RAD51 that are close to E59 are deubiquitinated by UCHL3.
11. ABL1 (Tyrosine-protein kinase ABL1) up-regulates RAD51 by phosphorylation.
  Evidence (PMID 10212258; Homo sapiens): C-abl phosphorylates rad51 in vitro and in vivo. In assays using purified components, phosphorylation of rad51 by c-abl enhances complex formation between rad51 and rad52, which cooperates with rad51 in recombination and repair
12. ABL1 (Tyrosine-protein kinase ABL1) up-regulates the activity of RAD51 by phosphorylation at Tyr315 (ETRICKIyDSPCLPE).
  Evidence (PMID 10212258; Chlorocebus aethiops, COS-7 cell): Mutation of Rad51 Tyr315, but not Tyr205, Tyr191, or Tyr54 to phenylalanine abolished Rad51 tyrosine phosphorylation by c-Abl (Fig. 3 b). These results strongly suggest that c-Abl phosphorylates Rad51 Tyr315 in vivo
  Evidence (PMID 10212258; Homo sapiens): Tyrosine Phosphorylation of Rad51 by ABL1 Enhances the Interaction between Rad51 and Rad52   our studies of Rad51·Rad52 complex formation in vitro and in vivo suggest that the ATM and ABL1-mediated signaling is likely to promote repair given the biochemical evidence that Rad51 acts in concert with Rad52 in homologous recombination
  Evidence (PMID 10212258; Chlorocebus aethiops, COS-7 cell): C-Abl phosphorylates Rad51 in vitro and in vivo. phosphorylation of Rad51 by c-Abl enhances complex formation between Rad51 and Rad52, which cooperates with Rad51 in recombination and repair. c-Abl phosphorylates Rad51 Tyr315
  Evidence (PMID 11684015; Mus musculus, 32D clone3 cell): Phosphorylation of the RAD51 Tyr-315 residue by BCR/ABL appears essential for enhanced DSB repair and drug resistance
13. BCR-ABL (fusion protein) up-regulates the activity of RAD51 by phosphorylation at Tyr315 (ETRICKIyDSPCLPE).
  Evidence (PMID 11684015; Homo sapiens, 32D cell): RAD51 is one of six mitotic human homologs of the E. coli RecA protein (RAD51-Paralogs) that play a central role in homologous recombination and repair of DNA double-strand breaks (DSBs). Phosphorylation of the RAD51 Tyr-315 residue by BCR/ABL appears essential for enhanced DSB repair and drug resistance.
14. CHEK1 (Serine/threonine-protein kinase Chk1) up-regulates RAD51 by phosphorylation at Thr309 (LRKGRGEtRICKIYD).
  Evidence (PMID 15665856; Homo sapiens): We demonstrate that chk1 interacts with rad51, and that rad51 is phosphorylated on thr 309 in a chk1-dependent manner
15. PLK1 (Serine/threonine-protein kinase PLK1) up-regulates the activity of RAD51 by phosphorylation at Ser14 (LEANADTsVEEESFG).
  Evidence (PMID 26811421; Homo sapiens): Mechanistically, TOPBP1 physically binds PLK1 and promotes PLK1 kinase-mediated phosphorylation of RAD51 at serine 14, a modification required for RAD51 recruitment to chromatin. Mechanistically, TOPBP1 physically binds PLK1 and promotes PLK1 kinase–mediated phosphorylation of RAD51 at serine 14, a modification required for RAD51 recruitment to chromatin.
16. D1-D2-G-X3 complex (complex: FANCG, XRCC3, BRCA2, FANCD2) up-regulates the activity of RAD51 by relocalization.
  Evidence (PMID 23438602; Homo sapiens): We examined the effect of XRCC3 depletion on redistribution of RAD51 upon IR damage Interestingly, cells expressing the XRCC3 S225A phosphomutant showed compromised chromatin loading of RAD51 upon IR damage (Fig. 4G) while the nuclear and cytosolic fractions of RAD51 were largely unchanged It is likely that BRCA2 may directly participate in RAD51 recruitment and XRCC3 may stabilize the RAD51 filament which is in part mediated by phosphorylation.
17. XRCC3 (DNA repair protein XRCC3) up-regulates the activity of RAD51 by relocalization; acting in D1-D2-G-X3 complex.
  Evidence (PMID 23438602; Homo sapiens, HeLa cell): We examined the effect of XRCC3 depletion on redistribution of RAD51 upon IR damage Interestingly, cells expressing the XRCC3 S225A phosphomutant showed compromised chromatin loading of RAD51 upon IR damage (Fig. 4G) while the nuclear and cytosolic fractions of RAD51 were largely unchanged It is likely that BRCA2 may directly participate in RAD51 recruitment and XRCC3 may stabilize the RAD51 filament which is in part mediated by phosphorylation.
18. FLT3 (Receptor-type tyrosine-protein kinase FLT3) increases the expression of RAD51 by transcriptional regulation (indirect).
  Evidence (PMID 15626738; Mus musculus): FLT3-ITD-TKD dual mutants induce hyperactivation of STAT5 and up-regulation of its downstream targets Bcl-x(L) and RAD51 in Ba/F3 cells
19. STAT5A (Signal transducer and activator of transcription 5A) increases the expression of RAD51 by transcriptional regulation.
  Evidence (PMID 15626738; Mus musculus): FLT3-ITD-TKD dual mutants induce hyperactivation of STAT5 and up-regulation of its downstream targets Bcl-x(L) and RAD51 in Ba/F3 cells
20. Cullin 1-RBX1-Skp1 (complex: RBX1, SKP1, CUL1) up-regulates the activity of RAD51 by ubiquitination at Lys64 (KKELINIkGISEAKA), Lys58 (AVAYAPKkELINIKG).
  Evidence (PMID 25585578; in vitro): The F-box DNA helicase 1 (FBH1) is a 3'-5' DNA helicase with a putative function as a negative regulator of HR. It is the only known DNA helicase to contain an F-box, suggesting that one of its functions is to act as a ubiquitin ligase as part of an SCF (SKP1, CUL1 and F-box) complex. Here we report that the central player in HR, RAD51, is ubiquitylated by the SCF(FBH1) complex. Expression of an ubiquitylation-resistant form of RAD51 in human cells leads to hyperrecombination, as well as several phenotypes indicative of an altered response to DNA replication stress. However, K58/64R RAD51 was ubiquitylated much less efficiently by FBH1 in vitro than was wild-type (WT) RAD51 (Fig. 1d), confirming that the primary sites of modification by FBH1 on RAD51 are K58 and K64.
21. RFWD3 (E3 ubiquitin-protein ligase RFWD3) up-regulates the activity of RAD51 by ubiquitination.
  Evidence (PMID 33842359; Homo sapiens): Rad51 directly interacts with the N-terminal of RFWD3 and is ubiquitinated by RFWD3.
22. FLIP-FIGNL1 DNA interstrand crosslink repair complex (complex: FIGNL1, FIRRM) down-regulates the activity of RAD51 by binding.
  Evidence (PMID 38286805; Homo sapiens, HEK-293T cell): FLIP is recruited to damage foci and forms a complex with FIGNL1. Both proteins have epistatic roles in ICL repair, forming a stable complex. FLIP / FIGNL1 promote RAD51 dissociation from chromatin
23. CASP3 (Caspase-3) destabilizes RAD51 by cleavage.
  Evidence (PMID 11684015; Homo sapiens, 32D cell): The RAD51 protein has been shown to be a substrate for caspase-3 he activated caspase-3 fragments (19 kDa and 17 kDa) and caspase-3 cleaved RAD51 fragment (∼23 kDa) was detected by Western analysis (Figure 3E). Activation of caspase-3 and the signature proteolytic degradation product of RAD51 only occurred in parental 32Dcl3 cells after treatment with cisplatin
24. Caspase 3 complex (complex: CASP3) destabilizes RAD51 by cleavage.
  Evidence (PMID 11684015; Homo sapiens, 32D cell): The RAD51 protein has been shown to be a substrate for caspase-3 he activated caspase-3 fragments (19 kDa and 17 kDa) and caspase-3 cleaved RAD51 fragment (∼23 kDa) was detected by Western analysis (Figure 3E). Activation of caspase-3 and the signature proteolytic degradation product of RAD51 only occurred in parental 32Dcl3 cells after treatment with cisplatin
25. ABL1 (Tyrosine-protein kinase ABL1) down-regulates RAD51 by phosphorylation at Tyr54 (HTVEAVAyAPKKELI).
  Evidence (PMID 9461559; Homo sapiens): Here we demonstrate that c-abl interacts constitutively with rad51. We show that c-abl phosphorylates rad51 on tyr-54 in vitro. The results also show that treatment of cells with ionizing radiation induces c-abl-dependent phosphorylation of rad51. Phosphorylation of rad51 by c-abl inhibits the binding of rad51 to dna and the function of rad51 in atp-dependent dna strand exchange reactions.
26. CDK2 (Cyclin-dependent kinase 2) destabilizes RAD51 by phosphorylation.
  Evidence (PMID 25927241; Homo sapiens): Phosphorylation of the BRCA2 C-terminal RAD51 binding site by CDK2 promotes RAD51 filament disassembly, leading to nucleolitic cleavage of newly synthesized DNA and compromised fork integrity.